MNXR162958: reaction in the MetaNetX namespace

Reaction: Oxidized electron acceptor + Thioredoxin = Reduced electron acceptor + thioredoxin disulfide
Not balanced or not checked.
Compounds:
- Oxidized electron acceptor (MNXM1092949; biggM:elecacceptoxi)
- Thioredoxin (MNXM741334; keggC:C00342), C10H14N4O4S2*4, charge 0, SMILES [*]N[C@@H](CS)C(=O)N[C@@H]([*])C(=O)N[C@@H]([*])C(=O)N[C@@H](CS)C([*])=O
- Reduced electron acceptor (MNXM1092950; biggM:elecacceptred)
- thioredoxin disulfide (MNXM729076; chebi:18191), C6H8N2O2S2*4, charge 0, SMILES [*]N[C@@H](CSSC[C@H](N[*])C([*])=O)C([*])=O

The same reaction in each source database:
- BiGG THIELEC: 2 H+ + Oxidized thioredoxin + Reduced electron acceptor = Reduced thioredoxin + Oxidized electron acceptor
